Reaction: ATP + L-Leucine + tRNA(Leu) <-> Diphosphate + AMP + L-Leucyl-tRNA(Leu) (SABIO-RK)

Escherichia coli: leucine---tRNA ligase (EC 6.1.1.4).
  - ATP + L-Leucine + tRNA(Leu) => Diphosphate + AMP + L-Leucyl-tRNA(Leu); recombinant; pH 7.8, 37 °C; kcat/Km(L-Leucine) 2.25e+05 M^-1 s^-1, Km(L-Leucine) 2e-05 M, kcat 5.1 s^-1, concentration(unknown compound) 2e-05 M
  - ATP + L-Leucine + tRNA(Leu) => Diphosphate + L-Leucyl-tRNA(Leu) + AMP; recombinant; pH 7.8, 37 °C; kcat/Km(tRNA(Leu)) 1.923e+06 M^-1 s^-1, Km(tRNA(Leu)) 2.6e-06 M, kcat 5.1 s^-1, concentration(unknown compound) 2e-05 M
Escherichia coli: leucine---tRNA ligase (EC 6.1.1.4), leuS (P07813). Source: Groups on the side chain of T252 in Escherichia coli leucyl-tRNA synthetase are important for discrimination of amino acids and cell viability (PMID 15110746).
  - L-Leucine + tRNA(Leu) + ATP => AMP + Diphosphate + L-Leucyl-tRNA(Leu); recombinant; pH 7.8, 37 °C; Km(ATP) 0.00024 M, kcat 5 s^-1, kcat/Km(ATP) 2.1e+04 M^-1 s^-1, concentration(unknown compound) 2e-05 M
  - L-Leucine + ATP + tRNA(Leu) => AMP + Diphosphate + L-Leucyl-tRNA(Leu)
  - L-Leucine + tRNA(Leu) + ATP => L-Leucyl-tRNA(Leu) + AMP + Diphosphate
  - L-Leucine + ATP + tRNA(Leu) => AMP + L-Leucyl-tRNA(Leu) + Diphosphate
  - ATP + tRNA(Leu) + L-Leucine => Diphosphate + AMP + L-Leucyl-tRNA(Leu)
Homo sapiens: leucine---tRNA ligase (EC 6.1.1.4), LARS2 (Q15031). Source: The processing of human mitochondrial leucyl-tRNA synthetase in the insect cells (PMID 12527375).
  - L-Leucine + ATP + tRNA(Leu) => Diphosphate + AMP + L-Leucyl-tRNA(Leu); recombinant; pH 7.6, 37 °C; concentration(ATP) 0.0025 M, kcat/Km(L-Leucine) 1330 M^-1 s^-1, specific enz. activity 4.833e-07 mol s^-1 g^-1, kcat 0.053 s^-1, concentration(unknown compound) 2e-07 M, Km(L-Leucine) 3.97e-05 M, concentration(tRNA(Leu)) 2e-05 M
  - L-Leucine + ATP + tRNA(Leu) => Diphosphate + L-Leucyl-tRNA(Leu) + AMP; recombinant; pH 7.6, 37 °C; concentration(ATP) 0.0025 M, specific enz. activity 4.833e-07 mol s^-1 g^-1, Km(ATP) 0.001192 M, kcat/Km(ATP) 41 M^-1 s^-1, concentration(tRNA(Leu)) 2e-05 M, concentration(L-Leucine) 5e-05 M, concentration(unknown compound) 2e-07 M, kcat 0.049 s^-1
  - ATP + L-Leucine + tRNA(Leu) => Diphosphate + AMP + L-Leucyl-tRNA(Leu); recombinant; pH 7.6, 37 °C; concentration(unknown compound) 2e-07 M, kcat/Km(tRNA(Leu)) 1.85e+04 M^-1 s^-1, concentration(L-Leucine) 5e-05 M, specific enz. activity 4.833e-07 mol s^-1 g^-1, concentration(tRNA(Leu)) 2e-05 M, kcat 0.041 s^-1, Km(tRNA(Leu)) 2.2e-06 M, concentration(ATP) 0.0025 M
  - ATP + L-Leucine + tRNA(Leu) => Diphosphate + L-Leucyl-tRNA(Leu) + AMP; recombinant; pH 7.6, 37 °C; concentration(L-Leucine) 5e-05 M, kcat 0.019 s^-1, concentration(ATP) 0.0025 M, concentration(unknown compound) 2e-07 M, kcat/Km(tRNA(Leu)) 6800 M^-1 s^-1, Km(tRNA(Leu)) 2.8e-06 M, concentration(tRNA(Leu)) 2e-05 M
  - ATP + L-Leucine + tRNA(Leu) => AMP + Diphosphate + L-Leucyl-tRNA(Leu); recombinant; pH 7.6, 37 °C; kcat 0.14 s^-1, concentration(Diphosphate) 0.002 M, kcat/Km(L-Leucine) 560 M^-1 s^-1, Km(L-Leucine) 0.00025 M, concentration(unknown compound) 2e-07 M, concentration(ATP) 0.002 M, specific enz. activity 1.383e-06 mol s^-1 g^-1
  - tRNA(Leu) + L-Leucine + ATP => AMP + Diphosphate + L-Leucyl-tRNA(Leu); recombinant; pH 7.6, 37 °C; concentration(Diphosphate) 0.002 M, concentration(L-Leucine) 0.002 M, specific enz. activity 1.383e-06 mol s^-1 g^-1, kcat 0.13 s^-1, kcat/Km(ATP) 1000 M^-1 s^-1, Km(ATP) 0.000127 M, concentration(unknown compound) 2e-07 M
Homo sapiens: leucine---tRNA ligase (EC 6.1.1.4), LARS2 (Q15031). Source: Human mitochondrial leucyl-tRNA synthetase with high activity produced from Escherichia coli (PMID 12821328).
  - tRNA(Leu) + L-Leucine + ATP => Diphosphate + L-Leucyl-tRNA(Leu) + AMP
  - tRNA(Leu) + L-Leucine + ATP => L-Leucyl-tRNA(Leu) + Diphosphate + AMP
  - tRNA(Leu) + ATP + L-Leucine => L-Leucyl-tRNA(Leu) + AMP + Diphosphate
  values for mutant LeuRS-40, 37.0 °C: Km(L-Leucine) 2.06e-05 M, Km(ATP) 0.00099 M, Km(ATP) 9.8e-06 M, kcat(L-Leucine) 0.18 s^-1, kcat(ATP) 0.23 s^-1, kcat(ATP) 0.22 s^-1, kcat/Km(L-Leucine) 8.7e+04 M^-1 s^-1, kcat/Km(ATP) 230 M^-1 s^-1, kcat/Km(ATP) 2.2e+04 M^-1 s^-1
Homo sapiens: leucine---tRNA ligase (EC 6.1.1.4), LARS1 (Q9P2J5). Source: The C-terminal appended domain of human cytosolic leucyl-tRNA synthetase is indispensable in its interaction with arginyl-tRNA synthetase in the multi-tRNA synthetase complex (PMID 16055448).
  - tRNA(Leu) + ATP + L-Leucine => L-Leucyl-tRNA(Leu) + AMP + Diphosphate; tissue fetal brain; recombinant; pH 7.6, 37 °C; Km(L-Leucine) 7.5e-05 ± 1.2e-05 M, concentration(Diphosphate) 0.004 M, concentration(L-Leucine) 0 to 0.004 M, concentration(ATP) 0.004 M, kcat/Km(L-Leucine) 1.1e+04 M^-1 s^-1, concentration(unknown compound) 2.5e-08 M, kcat 0.82 ± 0.13 s^-1
  - ATP + L-Leucine + tRNA(Leu) => Diphosphate + L-Leucyl-tRNA(Leu) + AMP; tissue fetal brain
  - ATP + tRNA(Leu) + L-Leucine => L-Leucyl-tRNA(Leu) + Diphosphate + AMP; tissue fetal brain
  - tRNA(Leu) + L-Leucine + ATP => L-Leucyl-tRNA(Leu) + AMP + Diphosphate; tissue fetal brain; recombinant; pH 7.6, 37 °C; concentration(unknown compound) 2.5e-08 M, concentration(ATP) 0 to 0.004 M, Km(ATP) 0.001308 ± 9.7e-05 M, kcat/Km(ATP) 600 M^-1 s^-1, concentration(L-Leucine) 0.004 M, kcat 0.79 ± 0.05 s^-1, concentration(Diphosphate) 0.004 M
  - ATP + tRNA(Leu) + L-Leucine => L-Leucyl-tRNA(Leu) + Diphosphate + AMP; tissue fetal brain; recombinant; pH 7.6, 37 °C; concentration(tRNA(Leu)) 2e-06 to 5e-06 M, concentration(unknown compound) 2.5e-08 M, kcat 0.3 ± 0.04 s^-1, kcat/Km(L-Leucine) 4e+04 M^-1 s^-1, Km(L-Leucine) 7.5e-06 ± 2e-07 M, concentration(L-Leucine) 0 to 0.0001 M, concentration(ATP) 0.004 M
  - ATP + tRNA(Leu) + L-Leucine => Diphosphate + AMP + L-Leucyl-tRNA(Leu); tissue fetal brain
  - ATP + tRNA(Leu) + L-Leucine => AMP + L-Leucyl-tRNA(Leu) + Diphosphate; tissue fetal brain
  - tRNA(Leu) + ATP + L-Leucine => Diphosphate + L-Leucyl-tRNA(Leu) + AMP; tissue fetal brain; recombinant; pH 7.6, 37 °C; concentration(ATP) 0 to 0.004 M, concentration(unknown compound) 2.5e-08 M, concentration(L-Leucine) 0.0001 M, kcat/Km(ATP) 350 M^-1 s^-1, Km(ATP) 0.000773 ± 7e-05 M, kcat 0.27 ± 0.01 s^-1, concentration(tRNA(Leu)) 2e-06 to 5e-06 M
  - ATP + L-Leucine + tRNA(Leu) => AMP + Diphosphate + L-Leucyl-tRNA(Leu); tissue fetal brain; recombinant; pH 7.6, 37 °C; Km(tRNA(Leu)) 1.9e-06 ± 2e-07 M, concentration(tRNA(Leu)) 0 to 5e-06 M, concentration(unknown compound) 2.5e-08 M, kcat 0.28 ± 0.02 s^-1, concentration(L-Leucine) 0.0001 M, concentration(ATP) 0.004 M, kcat/Km(tRNA(Leu)) 1.47e+05 M^-1 s^-1
  - tRNA(Leu) + L-Leucine + ATP => L-Leucyl-tRNA(Leu) + AMP + Diphosphate; tissue fetal brain; recombinant; pH 7.6, 37 °C; Km(tRNA(Leu)) 1e-06 ± 1e-07 M, concentration(ATP) 0.004 M, kcat 0.25 ± 0.03 s^-1, kcat/Km(tRNA(Leu)) 2.5e+05 M^-1 s^-1, concentration(tRNA(Leu)) 0 to 2e-06 M, concentration(unknown compound) 2.5e-08 M, concentration(L-Leucine) 0.0001 M
  - L-Leucine + ATP + tRNA(Leu) => Diphosphate + AMP + L-Leucyl-tRNA(Leu); tissue fetal brain
  - ATP + L-Leucine + tRNA(Leu) => AMP + Diphosphate + L-Leucyl-tRNA(Leu); tissue fetal brain
Methanothermobacter thermautotrophicus: leucine---tRNA ligase (EC 6.1.1.4), proS (O26708), leuS (O27552). Source: Association between Archaeal prolyl- and leucyl-tRNA synthetases enhances tRNA(Pro) aminoacylation (PMID 15917221).
  - tRNA(Leu) + ATP + L-Leucine => L-Leucyl-tRNA(Leu) + AMP + Diphosphate; activated by Bovine serum albumin
  - ATP + tRNA(Leu) + L-Leucine => L-Leucyl-tRNA(Leu) + AMP + Diphosphate; activated by Bovine serum albumin
  values for wildtype LeuRS, pH 7.5, 50.0 °C: kcat/Km(tRNA(Leu)) 7.5e+05 M^-1 s^-1, kcat/Km(L-Leucine) 3.5e+05 M^-1 s^-1
  values for wildtype ProRS-LeuRS, pH 7.5, 50.0 °C: kcat/Km(L-Leucine) 3.7e+05 M^-1 s^-1, kcat/Km(tRNA(Leu)) 7.5e+05 M^-1 s^-1
Methanothermobacter thermautotrophicus: leucine---tRNA ligase (EC 6.1.1.4), leuS (O27552). Source: Association between Archaeal prolyl- and leucyl-tRNA synthetases enhances tRNA(Pro) aminoacylation (PMID 15917221).
  - tRNA(Leu) + L-Leucine + ATP => Diphosphate + L-Leucyl-tRNA(Leu) + AMP; activated by Bovine serum albumin
  - ATP + tRNA(Leu) + L-Leucine => Diphosphate + L-Leucyl-tRNA(Leu) + AMP; activated by Bovine serum albumin
  values for wildtype LeuRS, pH 7.5, 50.0 °C: kcat/Km(tRNA(Leu)) 7.5e+05 M^-1 s^-1, kcat/Km(L-Leucine) 3.5e+05 M^-1 s^-1
  values for wildtype ProRS-LeuRS, pH 7.5, 50.0 °C: kcat/Km(L-Leucine) 3.7e+05 M^-1 s^-1, kcat/Km(tRNA(Leu)) 7.5e+05 M^-1 s^-1